Reaction class: C1b-C2a:O2b-*:C2b-C2b; C2b-C1x:*-*:C1b+C2c-C1x+C1z; C2b-C1y:*-C1z:C1b+C2c-C1b+C1z; C2b-C1y:*-C1z:C1b+C2c-C1x+C1z; C2c-C1d:*-O1a:C1a+C1b+C2b-C1a+C1b+C2b; C2c-C1z:*-C1y:C1a+C1a+C2b-C1a+C1a+C1x; C2c-C1z:*-C1y:C1a+C1b+C2b-C1a+C1x+C1y; C2c-C1z:*-O1a:C1a+C1b+C2b-C1a+C1x+C1y
KEGG reaction class RC02395 (atom-type changes at the reaction centre, the different atoms and the matched atoms)

[Substrate-product pairs]
Geranylgeranyl diphosphate / Sclareol

[Reactions]
Geranylgeranyl diphosphate + 2 H2O <=> Sclareol + Diphosphate (R08992)
